Scrib (MGI:MGI:2145950)
Organism: Mus musculus
Type: Gene Ontology causal activity model

Annotated activities:
- Scrib acts causally upstream of or within wound healing (occurs in epidermis) [genetic interaction: PMID 20643356]
- Scrib acts causally upstream of or within cochlear nucleus development (results in development of cochlear labyrinth) [genetic interaction: PMID 20215345]
- Scrib acts causally upstream of or within neural tube closure [mutant phenotype: PMID 20643356]
- Scrib acts causally upstream of or within intracellular protein localization (occurs in cochlear outer hair cell; occurs in organ of Corti; primary input Vangl2) [mutant phenotype: PMID 16687519]
- Scrib acts causally upstream of or within morphogenesis of embryonic epithelium [mutant phenotype: PMID 12499390]
- Scrib acts causally upstream of or within auditory receptor cell morphogenesis (occurs in cochlear labyrinth; results in morphogenesis of auditory hair cell) [genetic interaction: PMID 20215345]
- Scrib acts causally upstream of or within auditory receptor cell stereocilium organization (occurs in auditory hair cell) [genetic interaction: PMID 20215345]
Other statements:
- Scrib (located in basolateral plasma membrane (part of early embryo)) [direct assay: PMID 22333836]
- Scrib (located in basolateral plasma membrane (part of organ of Corti; part of cochlear inner hair cell)) [direct assay: PMID 16687519]
- Scrib (located in basolateral plasma membrane (part of organ of Corti; part of cochlear outer hair cell)) [direct assay: PMID 16687519]
- Scrib (located in cell-cell contact zone (part of early embryo)) [direct assay: PMID 22333836]